D-amino acid dehydrogenase (D-amino acid dehydrogenase small subunit, dadA, UniProt P0A6J5)

Organism: Escherichia coli K-12
EC: 1.4.99.1
Copies in the complex: 2

Reactions catalysed:
D-Alanine + Water + Quinone => Ammonium + Pyruvic acid + Hydroquinone
Phenylpyruvic acid + Ammonia + cytochrome c nitrite reductase <=>  D-phenylalanine + Water + cytochrome c nitrite reductase
D-Alanine + Water + an electron-transfer quinone => Ammonium + Pyruvic acid + electron-transfer quinol

Function:
Involved in D-amino-acid dehydrogenase activity. Oxidative deamination of D-amino acids.